Copper Sulfate (part 2 of 2)
Rattus norvegicus, Comparative Toxicogenomics Database, MeSH D019327

- Deferoxamine inhibits the reaction [[Copper Sulfate results in decreased cellular nitric oxide homeostasis] which results in increased abundance of Nitric Oxide], in Kidney (PMID 30431687)
- Copper Sulfate results in decreased creatinine metabolic process, in Serum (PMID 30431687)
- [Copper Sulfate results in decreased creatinine metabolic process] which results in increased abundance of Creatinine, in Serum (PMID 30431687)
- Curcumin analog inhibits the reaction [Copper Sulfate results in decreased creatinine metabolic process], in Serum (PMID 30431687)
- Curcumin analog inhibits the reaction [[Copper Sulfate results in decreased creatinine metabolic process] which results in increased abundance of Creatinine], in Serum (PMID 30431687)
- Curcumin inhibits the reaction [Copper Sulfate results in decreased creatinine metabolic process], in Serum (PMID 30431687)
- Curcumin inhibits the reaction [[Copper Sulfate results in decreased creatinine metabolic process] which results in increased abundance of Creatinine], in Serum (PMID 30431687)
- Deferoxamine inhibits the reaction [Copper Sulfate results in decreased creatinine metabolic process], in Serum (PMID 30431687)
- Deferoxamine inhibits the reaction [[Copper Sulfate results in decreased creatinine metabolic process] which results in increased abundance of Creatinine], in Serum (PMID 30431687)
- Copper Sulfate inhibits the reaction [1-Methyl-4-phenylpyridinium results in decreased cytochrome-c oxidase activity], in Corpus Striatum, Mitochondria (PMID 28442376)
- [Copper Sulfate results in increased abundance of Copper] which results in increased detection of oxidative stress, in Cerebral Cortex (PMID 34577062)
- [[Copper Sulfate results in increased abundance of Copper] which results in increased detection of oxidative stress] which results in decreased abundance of Glutathione, in Cerebral Cortex (PMID 34577062)
- [[Copper Sulfate results in increased abundance of Copper] which results in increased detection of oxidative stress] which results in increased abundance of Malondialdehyde, in Cerebral Cortex (PMID 34577062)
- Curcumin inhibits the reaction [[[Copper Sulfate results in increased abundance of Copper] which results in increased detection of oxidative stress] which results in decreased abundance of Glutathione], in Cerebral Cortex (PMID 34577062)
- Curcumin inhibits the reaction [[[Copper Sulfate results in increased abundance of Copper] which results in increased detection of oxidative stress] which results in increased abundance of Malondialdehyde], in Cerebral Cortex (PMID 34577062)
- Deferoxamine inhibits the reaction [[[Copper Sulfate results in increased abundance of Copper] which results in increased detection of oxidative stress] which results in decreased abundance of Glutathione], in Cerebral Cortex (PMID 34577062)
- Deferoxamine inhibits the reaction [[[Copper Sulfate results in increased abundance of Copper] which results in increased detection of oxidative stress] which results in increased abundance of Malondialdehyde], in Cerebral Cortex (PMID 34577062)
- [Copper Sulfate results in increased abundance of Copper] which results in increased DNA catabolic process, endonucleolytic, in Cerebral Cortex (PMID 34577062)
- Curcumin inhibits the reaction [[Copper Sulfate results in increased abundance of Copper] which results in increased DNA catabolic process, endonucleolytic], in Cerebral Cortex (PMID 34577062)
- Deferoxamine inhibits the reaction [[Copper Sulfate results in increased abundance of Copper] which results in increased DNA catabolic process, endonucleolytic], in Cerebral Cortex (PMID 34577062)
- alpha-Tocopherol affects the reaction [[Copper Sulfate co-treated with flubendiamide] results in decreased glutathione biosynthetic process], in Testis (PMID 27823922)
- alpha-Tocopherol affects the reaction [Copper Sulfate results in decreased glutathione biosynthetic process], in Testis (PMID 27823922)
- Copper Sulfate results in decreased glutathione biosynthetic process, in Testis (PMID 27823922)
- [flubendiamide co-treated with Copper Sulfate] results in decreased glutathione biosynthetic process, in Testis (PMID 27823922)
- alpha-Tocopherol affects the reaction [[Copper Sulfate co-treated with flubendiamide] results in increased glutathione hydrolase activity], in Testis (PMID 27823922)
- alpha-Tocopherol affects the reaction [Copper Sulfate results in increased glutathione hydrolase activity], in Testis (PMID 27823922)
- [Copper Sulfate co-treated with flubendiamide] results in increased glutathione hydrolase activity, in Testis (PMID 27823922)
- Copper Sulfate results in increased glutathione hydrolase activity, in Testis (PMID 27823922)
- [Copper Sulfate results in increased abundance of Copper] which affects glutathione metabolic process, in Brain (PMID 32881150)
- [[Copper Sulfate results in increased abundance of Copper] which affects glutathione metabolic process] which results in decreased abundance of Glutathione, in Brain (PMID 32881150)
- Copper Sulfate results in increased glutathione metabolic process, in Kidney (PMID 30431687)
- [Copper Sulfate results in increased glutathione metabolic process] which results in decreased abundance of Glutathione, in Kidney (PMID 30431687)
- Deferoxamine inhibits the reaction [Copper Sulfate results in increased glutathione metabolic process], in Kidney (PMID 30431687)
- Deferoxamine inhibits the reaction [[Copper Sulfate results in increased glutathione metabolic process] which results in decreased abundance of Glutathione], in Kidney (PMID 30431687)
- Rutin inhibits the reaction [[[Copper Sulfate results in increased abundance of Copper] which affects glutathione metabolic process] which results in decreased abundance of Glutathione], in Brain (PMID 32881150)
- Copper Sulfate results in decreased glutathione peroxidase activity, in Testis (PMID 27823922)
- [Copper Sulfate results in increased abundance of Copper] which results in decreased glutathione peroxidase activity, in Brain (PMID 32881150)
- [flubendiamide co-treated with Copper Sulfate] results in decreased glutathione peroxidase activity, in Testis (PMID 27823922)
- Rutin inhibits the reaction [[Copper Sulfate results in increased abundance of Copper] which results in decreased glutathione peroxidase activity], in Brain (PMID 32881150)
- Copper Sulfate results in decreased glutathione transferase activity, in Testis (PMID 27823922)
- [Copper Sulfate results in increased abundance of Copper] which results in decreased glutathione transferase activity, in Brain (PMID 32881150)
- [flubendiamide co-treated with Copper Sulfate] results in decreased glutathione transferase activity, in Testis (PMID 27823922)
- Rutin inhibits the reaction [[Copper Sulfate results in increased abundance of Copper] which results in decreased glutathione transferase activity], in Brain (PMID 32881150)
- Copper Sulfate results in increased host-mediated regulation of intestinal microbiota composition, in Intestines (PMID 32027963)
- alpha-Tocopherol affects the reaction [[Copper Sulfate co-treated with flubendiamide] results in increased lactate dehydrogenase activity], in Testis (PMID 27823922)
- alpha-Tocopherol affects the reaction [Copper Sulfate results in increased lactate dehydrogenase activity], in Testis (PMID 27823922)
- [Copper Sulfate co-treated with flubendiamide] results in increased lactate dehydrogenase activity, in Testis (PMID 27823922)
- Copper Sulfate results in increased lactate dehydrogenase activity, in Testis (PMID 27823922)
- Copper Sulfate results in increased leukocyte migration involved in inflammatory response, in Lung (PMID 35659515)
- [Copper Sulfate results in increased leukocyte migration involved in inflammatory response] which results in increased neutrophil migration, in Lung (PMID 35659515)
- [Copper Sulfate results in increased abundance of Copper] which affects lipid catabolic process, in Brain (PMID 32881150)
- [[Copper Sulfate results in increased abundance of Copper] which affects lipid catabolic process] which results in increased abundance of Lipid Peroxides, in Brain (PMID 32881150)
- Copper Sulfate results in increased lipid catabolic process, in Testis (PMID 27823922)
- Rutin inhibits the reaction [[[Copper Sulfate results in increased abundance of Copper] which affects lipid catabolic process] which results in increased abundance of Lipid Peroxides], in Brain (PMID 32881150)
- Copper Sulfate results in increased lipid oxidation, in Kidney (PMID 30431687)
- [Copper Sulfate results in increased lipid oxidation] which results in increased abundance of Malondialdehyde, in Kidney (PMID 30431687)
- Curcumin analog inhibits the reaction [Copper Sulfate results in increased lipid oxidation], in Kidney (PMID 30431687)
- Curcumin analog inhibits the reaction [[Copper Sulfate results in increased lipid oxidation] which results in increased abundance of Malondialdehyde], in Kidney (PMID 30431687)
- Curcumin inhibits the reaction [Copper Sulfate results in increased lipid oxidation], in Kidney (PMID 30431687)
- Curcumin inhibits the reaction [[Copper Sulfate results in increased lipid oxidation] which results in increased abundance of Malondialdehyde], in Kidney (PMID 30431687)
- Deferoxamine inhibits the reaction [Copper Sulfate results in increased lipid oxidation], in Kidney (PMID 30431687)
- Deferoxamine inhibits the reaction [[Copper Sulfate results in increased lipid oxidation] which results in increased abundance of Malondialdehyde], in Kidney (PMID 30431687)
- Copper Sulfate results in decreased macrophage migration, in Lung (PMID 35659515)
- Copper Sulfate inhibits the reaction [1-Methyl-4-phenylpyridinium results in decreased NADH dehydrogenase (ubiquinone) activity], in Corpus Striatum, Mitochondria (PMID 28442376)
- Copper Sulfate results in increased negative regulation of neutrophil differentiation, in Blood (PMID 32027963)
- Copper Sulfate results in increased negative regulation of protein secretion, in Blood (PMID 32027963)
- Copper Sulfate results in increased negative regulation of superoxide dismutase activity, in Kidney (PMID 30431687)
- Curcumin analog inhibits the reaction [Copper Sulfate results in increased negative regulation of superoxide dismutase activity], in Kidney (PMID 30431687)
- Deferoxamine inhibits the reaction [Copper Sulfate results in increased negative regulation of superoxide dismutase activity], in Kidney (PMID 30431687)
- [Copper Sulfate results in increased abundance of Copper] which affects nitric oxide metabolic process, in Brain (PMID 32881150)
- [[Copper Sulfate results in increased abundance of Copper] which affects nitric oxide metabolic process] which results in increased abundance of Nitric Oxide, in Brain (PMID 32881150)
- Rutin inhibits the reaction [[[Copper Sulfate results in increased abundance of Copper] which affects nitric oxide metabolic process] which results in increased abundance of Nitric Oxide], in Brain (PMID 32881150)
- Copper Sulfate results in increased positive regulation of apoptotic DNA fragmentation, in Kidney (PMID 30431687)
- Curcumin analog inhibits the reaction [Copper Sulfate results in increased positive regulation of apoptotic DNA fragmentation], in Kidney (PMID 30431687)
- Curcumin inhibits the reaction [Copper Sulfate results in increased positive regulation of apoptotic DNA fragmentation], in Kidney (PMID 30431687)
- Deferoxamine inhibits the reaction [Copper Sulfate results in increased positive regulation of apoptotic DNA fragmentation], in Kidney (PMID 30431687)
- Copper Sulfate results in increased positive regulation of lymphocyte proliferation, in Blood (PMID 32027963)
- Copper Sulfate affects regulation of metabolic process, in Tissues (PMID 32027963)
- [Copper Sulfate affects regulation of metabolic process] which results in decreased abundance of 12-ketolithocholic acid, in Feces (PMID 32027963)
- [Copper Sulfate affects regulation of metabolic process] which results in decreased abundance of 2-phenylacetamide, in Feces (PMID 32027963)
- [Copper Sulfate affects regulation of metabolic process] which results in decreased abundance of 3,7-dihydroxyandrostan-17-one, in Feces (PMID 32027963)
- [Copper Sulfate affects regulation of metabolic process] which results in decreased abundance of 7 alpha-hydroxy-3-oxo-4-cholestenoic acid, in Feces (PMID 32027963)
- [Copper Sulfate affects regulation of metabolic process] which results in decreased abundance of Acetylglucosamine, in Feces (PMID 32027963)
- [Copper Sulfate affects regulation of metabolic process] which results in decreased abundance of cardiospermin, in Feces (PMID 32027963)
- [Copper Sulfate affects regulation of metabolic process] which results in decreased abundance of docosapentaenoic acid, in Feces (PMID 32027963)
- [Copper Sulfate affects regulation of metabolic process] which results in decreased abundance of Glutamic Acid, in Feces (PMID 32027963)
- [Copper Sulfate affects regulation of metabolic process] which results in decreased abundance of Hypoxanthine, in Feces (PMID 32027963)
- [Copper Sulfate affects regulation of metabolic process] which results in decreased abundance of leucylproline, in Feces (PMID 32027963)
- [Copper Sulfate affects regulation of metabolic process] which results in decreased abundance of N-acetylmuramic acid, in Feces (PMID 32027963)
- [Copper Sulfate affects regulation of metabolic process] which results in decreased abundance of Phenylalanine, in Feces (PMID 32027963)
- [Copper Sulfate affects regulation of metabolic process] which results in decreased abundance of phenylpyruvic acid, in Feces (PMID 32027963)
- [Copper Sulfate affects regulation of metabolic process] which results in decreased abundance of Tyrosine, in Feces (PMID 32027963)
- [Copper Sulfate affects regulation of metabolic process] which results in decreased abundance of Xanthine, in Feces (PMID 32027963)
- [Copper Sulfate affects regulation of metabolic process] which results in increased abundance of 12-keto-5,8,11,13-eicosatetraenoic acid, in Feces (PMID 32027963)
- [Copper Sulfate affects regulation of metabolic process] which results in increased abundance of 20-hydroxy-5,8,11,14-eicosatetraenoic acid, in Feces (PMID 32027963)
- [Copper Sulfate affects regulation of metabolic process] which results in increased abundance of cladinose, in Feces (PMID 32027963)
- [Copper Sulfate affects regulation of metabolic process] which results in increased abundance of erythronic acid, in Feces (PMID 32027963)
- [Copper Sulfate affects regulation of metabolic process] which results in increased abundance of gamma-Linolenic Acid, in Feces (PMID 32027963)
- [Copper Sulfate affects regulation of metabolic process] which results in increased abundance of salicylaldehyde, in Feces (PMID 32027963)
- Copper Sulfate inhibits the reaction [1-Methyl-4-phenylpyridinium results in decreased succinate dehydrogenase (ubiquinone) activity], in Corpus Striatum, Mitochondria (PMID 28442376)
- alpha-Tocopherol affects the reaction [[Copper Sulfate co-treated with flubendiamide] results in decreased superoxide dismutase activity], in Testis (PMID 27823922)
- alpha-Tocopherol affects the reaction [Copper Sulfate results in decreased superoxide dismutase activity], in Testis (PMID 27823922)
- Copper Sulfate results in decreased superoxide dismutase activity, in Testis (PMID 27823922)
- [Copper Sulfate results in increased abundance of Copper] which results in decreased superoxide dismutase activity, in Brain (PMID 32881150)
- [Copper Sulfate results in increased abundance of Copper] which results in decreased superoxide dismutase activity, in Cerebral Cortex (PMID 34577062)
- Curcumin inhibits the reaction [[Copper Sulfate results in increased abundance of Copper] which results in decreased superoxide dismutase activity], in Cerebral Cortex (PMID 34577062)
- Deferoxamine inhibits the reaction [[Copper Sulfate results in increased abundance of Copper] which results in decreased superoxide dismutase activity], in Cerebral Cortex (PMID 34577062)
- [flubendiamide co-treated with Copper Sulfate] results in decreased superoxide dismutase activity, in Testis (PMID 27823922)
- Rutin inhibits the reaction [[Copper Sulfate results in increased abundance of Copper] which results in decreased superoxide dismutase activity], in Brain (PMID 32881150)
- Copper Sulfate results in decreased testosterone biosynthetic process, in Testis (PMID 27823922)
- [flubendiamide co-treated with Copper Sulfate] results in decreased testosterone biosynthetic process, in Testis (PMID 27823922)
- Copper Sulfate results in decreased urate metabolic process, in Serum (PMID 30431687)
- Copper Sulfate results in decreased urate metabolic process, in Blood (PMID 32027963)
- [Copper Sulfate results in decreased urate metabolic process] which results in decreased abundance of Urea, in Blood (PMID 32027963)
- [Copper Sulfate results in decreased urate metabolic process] which results in increased abundance of Urea, in Serum (PMID 30431687)
- [Copper Sulfate results in decreased urate metabolic process] which results in increased abundance of Uric Acid, in Serum (PMID 30431687)
- Curcumin analog inhibits the reaction [Copper Sulfate results in decreased urate metabolic process], in Serum (PMID 30431687)
- Curcumin analog inhibits the reaction [[Copper Sulfate results in decreased urate metabolic process] which results in increased abundance of Urea], in Serum (PMID 30431687)
- Curcumin analog inhibits the reaction [[Copper Sulfate results in decreased urate metabolic process] which results in increased abundance of Uric Acid], in Serum (PMID 30431687)
- Curcumin inhibits the reaction [Copper Sulfate results in decreased urate metabolic process], in Serum (PMID 30431687)
- Curcumin inhibits the reaction [[Copper Sulfate results in decreased urate metabolic process] which results in increased abundance of Uric Acid], in Serum (PMID 30431687)
- Deferoxamine inhibits the reaction [Copper Sulfate results in decreased urate metabolic process], in Serum (PMID 30431687)
- Deferoxamine inhibits the reaction [[Copper Sulfate results in decreased urate metabolic process] which results in increased abundance of Uric Acid], in Serum (PMID 30431687)
- Copper Sulfate results in decreased water transport, in Colon (PMID 22687538)
